Curated chemical-gene interactions, Comparative Toxicogenomics Database
Organism: Cricetulus griseus

Interactions in context:
- Sesquiterpenes analog inhibits the reaction [ABCB1 protein affects the transport of the compound] (PMID 15466210)
- the compound inhibits the reaction [ABCB1 protein results in increased transport of cypermethrin] (PMID 17490606)
- the compound inhibits the reaction [ABCB1 protein results in increased transport of Endosulfan] (PMID 17490606)
- the compound inhibits the reaction [ABCB1 protein results in increased transport of fenvalerate] (PMID 17490606)
- the compound inhibits the reaction [ABCB1 protein results in increased transport of Methyl Parathion] (PMID 17490606)

Compound: tetramethylrosamine (MeSH C412715)
